GMP biosynthesis in Helicobacter acinonychis (strain Sheeba)

Class: Purine metabolism

Sub-pathway: GMP from XMP (L-Gln route)
Step 1 of 1: GMP synthase [glutamine-hydrolyzing], gene guaA (Hac_0466), UniProt Q17YH9, EC 6.3.5.2
  XMP + L-glutamine + ATP + H2O = GMP + L-glutamate + AMP + diphosphate + 2 H(+) [RHEA:11680]
  Evidence for the pathway: by sequence model
